Reaction: NADH + H+ + Hydrindantin <-> Unknown + NAD+ (SABIO-RK)
MetaNetX Reaction: MNXR129424

Bos taurus: prostaglandin-F synthase (EC 1.1.1.188), AKR1C3 (P52897). Source: Purification and characterization of prostaglandin F synthase from bovine liver (PMID 1605628).
  NADH + Hydrindantin + H+ => NAD+ + Unknown; tissue liver; rate law Michaelis-Menten; pH 6.5, 37 °C; concentration(Hydrindantin) 0.0001 M, Km(NADH) 0.002 M, Vmax 1.817e-06 mol s^-1 g^-1